Reaction: (S)-1-pyrroline-5-carboxylate + a ubiquinol = L-proline + a ubiquinone
Not balanced or not checked.
Compounds:
- (S)-1-pyrroline-5-carboxylate (MNXM1105060; chebi:17388), C5H6NO2, charge -1, SMILES O=C([O-])[C@@H]1CCC=N1
- a ubiquinol (MNXM732273; metacycM:Ubiquinols), C14H19O4*, charge 0, SMILES [*]C/C(C)=C/CC1=C(C)C(O)=C(OC)C(OC)=C1O
- L-proline (MNXM114; chebi:60039), C5H9NO2, charge 0, SMILES O=C([O-])[C@@H]1CCC[NH2+]1
- a ubiquinone (MNXM731778; metacycM:Ubiquinones), C14H17O4*, charge 0, SMILES [*]C/C(C)=C/CC1=C(C)C(=O)C(OC)=C(OC)C1=O

The same reaction in each source database:
- MetaCyc: a ubiquinone + L-proline => a ubiquinol + H+ + (S)-1-pyrroline-5-carboxylate
- ModelSEED: L-Proline + Ubiquinones = H+ + 1-Pyrroline-5-carboxylate + Ubiquinols

Names: proline dehydrogenase
EC numbers: 1.5.5.2 (proline dehydrogenase)
Source identifiers: MetaCyc RXN0-7008, ModelSEED rxn40862
MetaNetX MNXR123363
